Pathway figure: Computed pathways for the alkynylgold addition vs
Paper: PMC12498081
